MNXR203400: reaction in the MetaNetX namespace

Reaction: a 3-O-[beta-D-galactosyl-(1->3)-N-acetyl-alpha-D-galactosaminyl]-L-seryl-[protein] (MNXM1090779) + CMP-N-acetyl-beta-neuraminate (MNXM1103953) = CMP (MNXM1103302) + a 3-O-{beta-D-galactosyl-(1->3)-[N-acetyl-alpha-neuraminosyl-(2->6)]-N-acetyl-alpha-D-galactosaminyl}-L-seryl-[protein] (MNXM1563478)
Not balanced or not checked.
Compounds:
- a 3-O-[beta-D-galactosyl-(1->3)-N-acetyl-alpha-D-galactosaminyl]-L-seryl-[protein] (MNXM1090779; rheaG:13922)
- CMP-N-acetyl-beta-neuraminate (MNXM1103953; chebi:57812), C20H29N4O16P, charge -2, SMILES CC(=O)N[C@H]1[C@H]([C@H](O)[C@H](O)CO)O[C@](OP(=O)([O-])OC[C@H]2O[C@@H](N3C=CC(N)=NC3=O)[C@H](O)[C@@H]2O)(C(=O)[O-])C[C@@H]1O
- CMP (MNXM1103302; chebi:60377), C9H12N3O8P, charge -2, SMILES NC1=NC(=O)N([C@@H]2O[C@H](COP(=O)([O-])[O-])[C@@H](O)[C@H]2O)C=C1
- a 3-O-{beta-D-galactosyl-(1->3)-[N-acetyl-alpha-neuraminosyl-(2->6)]-N-acetyl-alpha-D-galactosaminyl}-L-seryl-[protein] (MNXM1563478; rheaG:19724)

The same reaction in each source database:
- Rhea 81655: a 3-O-[beta-D-galactosyl-(1->3)-N-acetyl-alpha-D-galactosaminyl]-L-seryl-[protein] + CMP-N-acetyl-beta-neuraminate = a 3-O-{beta-D-galactosyl-(1->3)-[N-acetyl-alpha-neuraminosyl-(2->6)]-N-acetyl-alpha-D-galactosaminyl}-L-seryl-[protein] + CMP + H(+)
